Reaction: NADH + H(+) + mycothione = 2 mycothiol + NAD(+)
Mass and charge balanced.
Compounds:
- NADH (MNXM10; chebi:57945), C21H27N7O14P2, charge -2, SMILES NC(=O)C1=CN([C@@H]2O[C@H](COP(=O)([O-])OP(=O)([O-])OC[C@H]3O[C@@H](N4C=NC5=C4N=CN=C5N)[C@H](O)[C@@H]3O)[C@@H](O)[C@H]2O)C=CC1
- H(+) (MNXM1; mnx:PROTON), H, charge 1, SMILES [H+]
- mycothione (MNXM732149; chebi:16086), C34H58N4O24S2, charge 0, SMILES CC(=O)N[C@@H](CSSC[C@H](NC(C)=O)C(=O)N[C@H]1[C@@H](O[C@@H]2[C@H](O)[C@H](O)[C@@H](O)[C@H](O)[C@H]2O)O[C@H](CO)[C@@H](O)[C@@H]1O)C(=O)N[C@H]1[C@@H](O[C@@H]2[C@H](O)[C@H](O)[C@@H](O)[C@H](O)[C@H]2O)O[C@H](CO)[C@@H](O)[C@@H]1O
- mycothiol (MNXM726899; chebi:16768), C17H30N2O12S, charge 0, SMILES CC(=O)N[C@@H](CS)C(=O)N[C@H]1[C@@H](O[C@@H]2[C@H](O)[C@H](O)[C@@H](O)[C@H](O)[C@H]2O)O[C@H](CO)[C@@H](O)[C@@H]1O
- NAD(+) (MNXM8; chebi:57540), C21H26N7O14P2, charge -1, SMILES NC(=O)C1=CC=C[N+]([C@@H]2O[C@H](COP(=O)([O-])OP(=O)([O-])OC[C@H]3O[C@@H](N4C=NC5=C4N=CN=C5N)[C@H](O)[C@@H]3O)[C@@H](O)[C@H]2O)=C1

The same reaction in each source database:
- Rhea: 2 mycothiol + NAD(+) = mycothione + NADH + H(+)
- ModelSEED: NAD + 2 Mycothiol = NADH + H+ + Mycothione

Names: mycothiol:NAD+ oxidoreductase; R05715; mycothiol-disulfide reductase; mycothiol:NAD(P)+ oxidoreductase; mycothione reductase
EC numbers: 1.8.1.15 (mycothione reductase)
Source identifiers: Rhea 12689, ModelSEED rxn03981
MetaNetX MNXR149285
